Organism: Cereibacter sphaeroides (strain ATCC 17025 / ATH 2.4.3) (Rhodobacter sphaeroides)

Member: Cyclic pyranopterin monophosphate synthase, gene moaC (Rsph17025_3096), UniProt A4WX66, EC 4.6.1.17
  (8S)-3',8-cyclo-7,8-dihydroguanosine 5'-triphosphate = cyclic pyranopterin phosphate + diphosphate [RHEA:49580]
  Function: Catalyzes the conversion of (8S)-3',8-cyclo-7,8-dihydroguanosine 5'-triphosphate to cyclic pyranopterin monophosphate (cPMP).
  Evidence for the pathway: by sequence model

Pathway: molybdopterin biosynthesis (cofactor biosynthesis) in Cereibacter sphaeroides (strain ATCC 17025 / ATH 2.4.3) (Rhodobacter sphaeroides).
